Neuron Function
Source: PathBank, through Pathway Commons. Organism: Homo sapiens.
The pairs below are inferred automatically from reactions and complexes. Any citations are for those, not for the pair itself.

Network:
- Each of ABCC8, KCND2, KCNE2, KCNH2, KCNIP2 catalyses a step that precedes the step catalysed by ATP1A1, ATP1A2, ATP1A3, ATP1A4, ATP1B1, ATP1B2, ATP1B3, FXYD2 [PMID 2430951, 2477373, 2559024, 2838329, 8798450, 8918259 and 64 more].
- ALG10B catalyses a step that precedes the step catalysed by ATP1A1, ATP1A2, ATP1A3, ATP1A4, ATP1B1, ATP1B2, ATP1B3, FXYD2.
- Each of ATP1A1, ATP1A2, ATP1A3, ATP1A4, ATP1B1, ATP1B2, ATP1B3, FXYD2 catalyses a step that precedes the step catalysed by CHRNA4, CHRNB2, SCN10A, SCN1B, SCN5A [PMID 1309946, 1325650, 2430951, 2477373, 2559024, 2838329 and 51 more]; SNTA1, SNTB1, SNTB2.
- Each of CHRNA4, CHRNB2 catalyses a step that precedes the step catalysed by ATP1A1, ATP1A2, ATP1A3, ATP1A4, ATP1B1, ATP1B2, ATP1B3, FXYD2 [PMID 1309946, 1325650, 2430951, 2477373, 2559024, 2838329 and 51 more].
- Each of ABCC8, KCND2, KCNE2, KCNH2, KCNIP2 controls transport of the chemical potassium(1+) [PMID 9023774, 9230439, 9452476, 9831708, 10025409, 10219239 and 51 more].
- ALG10B controls transport of the chemical potassium(1+).
- Each of CACNA1A, CACNB1, GRIN1, GRIN2A, ORAI1 controls transport of the chemical calcium(2+) [PMID 1309948, 2457808, 2844759, 5961668, 6218823, 8107964 and 49 more].
- Each of CACNA1C, CACNA2D2 controls transport of the chemical calcium(2+) [PMID 1309948, 2457808, 2844759, 5961668, 6218823, 7641683 and 63 more].
- Each of CACNA1G, CACNA1H, GRIN3A, KCNQ2, KCNQ3, KCNQ4, KCNQ5 controls transport of the chemical calcium(2+).
- Each of CHRNA4, CHRNB2 controls transport of the chemical sodium(1+) [PMID 1309946, 1325650, 7720699, 8626462, 8987816, 9037075 and 38 more]; potassium(1+); calcium(2+) [PMID 1309948, 2457808, 2844759, 5961668, 6218823, 8107964 and 49 more].
- Each of SCN10A, SCN1B, SCN5A controls transport of the chemical sodium(1+) [PMID 1309946, 1325650, 7720699, 8626462, 8987816, 9037075 and 38 more].
- Each of SNTA1, SNTB1, SNTB2 controls transport of the chemical sodium(1+).
- Found in complexes with one another: ATP1A1, ATP1A2, ATP1A3, ATP1A4, ATP1B1, ATP1B2, ATP1B3, FXYD2 [PMID 14681455, 18075585, 19542013, 21228272, 25772291, 35803952 and 1 more].
- Found in complexes with one another: CACNA1A, CACNA2D2, CACNB1.
- Found in complexes with one another: GRIN1, GRIN2A, GRIN3A [PMID 14681455, 18184566, 19793963, 22246434, 24386575, 25556790 and 1 more].
- Found in complexes with one another: CHRNA4, CHRNB2 [PMID 12202488].
- Found in complexes with one another: KCND2, KCNIP2 [PMID 11747815, 14681455].
- Found in complexes with one another: SCN10A, SCN1B.

Genes (36): ABCC8, ALG10B, ATP1A1, ATP1A2, ATP1A3, ATP1A4, ATP1B1, ATP1B2, ATP1B3, CACNA1A, CACNA1C, CACNA1G, CACNA1H, CACNA2D2, CACNB1, CHRNA4, CHRNB2, FXYD2, GRIN1, GRIN2A, GRIN3A, KCND2, KCNE2, KCNH2, KCNIP2, KCNQ2, KCNQ3, KCNQ4, KCNQ5, ORAI1, SCN10A, SCN1B, SCN5A, SNTA1, SNTB1, SNTB2
Small molecules (3): calcium(2+); potassium(1+); sodium(1+)